Relations of Homo sapiens PHB1P11 in Comparative Toxicogenomics Database, through Pathway Commons
Pathway Commons computed the links between genes from records about chemicals. Many just mean that two genes share a chemical or a treatment in the cited papers.

PHB1P11 has its expression controlled by INS [PMID 28628672].
PHB1P11 is affected by 3-isobutyl-1-methyl-7H-xanthine [PMID 28628672]; bisphenol F [PMID 28628672]; dexamethasone [PMID 28628672]; indometacin [PMID 28628672].